Organism: Homo sapiens

Steps in order:

Reaction 1: Binding
Inputs: KDR [integral component of plasma membrane] + VEGF [extracellular]
Outputs: VEGF:KDR [plasma membrane]
Where:
  KDR: any of KDR
  VEGF: any of VEGFB, VEGFA, VEGFD, VEGFC
  VEGF:KDR = complex of VEGF, KDR
References, PMID: 13678960, 14641020
Followed by: step 2

Reaction 2: Binding
Inputs: VEGF:KDR + VEGF:KDR
Outputs: VEGF:KDR dimer
Location: plasma membrane
Where:
  VEGF:KDR dimer = complex of VEGF:KDR, VEGF:KDR
References, PMID: 13678960, 14641020
Followed by: step 3

Reaction 3: Autophosphorylation
Inputs: KDR
Outputs: KDR_p {phosphorylated at 1214, phosphorylated at 1175, phosphorylated at 1059, phosphorylated at 1054, phosphorylated at 996, phosphorylated at 951}
Location: integral component of plasma membrane
Where:
  KDR_p: any of KDR
References, PMID: 13678960, 14641020
Followed by: step 9, step 4, step 13, step 16

Reaction 4: Binding
Inputs: PI3-kinase [extrinsic component of cytoplasmic side of plasma membrane] + VEGF:KDR_p {form 1} [plasma membrane]
Outputs: (VEGF:KDR_p):PI3-kinase [plasma membrane]
Where:
  PI3-kinase = complex of PI3-kinase p85-alpha subunit, PI3-kinase p110 subunit
  PI3-kinase p85-alpha subunit: any of PIK3R1
  PI3-kinase p110 subunit: any of PIK3CD, PIK3CB, PIK3CA
  VEGF:KDR_p {form 1} = complex of KDR_p {phosphorylated at 951, phosphorylated at 1214, phosphorylated at 1175, phosphorylated at 1059, phosphorylated at 1054, phosphorylated at 996}, VEGF
  (VEGF:KDR_p):PI3-kinase = complex of PI3-kinase, VEGF:KDR_p {form 2}
  VEGF:KDR_p {form 2} = complex of VEGF, KDR_p {phosphorylated at 1214, phosphorylated at 1175, phosphorylated at 1059, phosphorylated at 1054, phosphorylated at 996, phosphorylated at 951}
References, PMID: 13678960, 14641020
Followed by: step 5

Reaction 5: Phosphorylation
Inputs: PIP2
Outputs: PIP3
Location: extrinsic component of cytoplasmic side of plasma membrane
Catalyst: PI3-kinase
Where:
  PIP2 = 1-phosphatidyl-1D-myo-inositol 4,5-bisphosphate
  PIP3 = 1-phosphatidyl-1D-myo-inositol 3,4,5-trisphosphate
References, PMID: 13678960
Followed by: step 6

Reaction 6: Binding
Inputs: PIP3 [extrinsic component of cytoplasmic side of plasma membrane] + Akt [cytosol]
Outputs: PIP3:Akt {form 1} [cytosol]
Where:
  Akt: family of Homo sapiens AKT1, AKT3, AKT2; Caenorhabditis elegans akt-1; Drosophila melanogaster Akt
  PIP3:Akt {form 1} = complex of PIP3, Akt
References, PMID: 9804796
Followed by: step 7

Reaction 7: Phosphorylation
Inputs: Akt
Outputs: Akt_p
Location: cytosol
Catalyst: protein kinase [extrinsic component of cytoplasmic side of plasma membrane]
Where:
  Akt_p: family of Homo sapiens AKT1, AKT3, AKT2; Caenorhabditis elegans akt-1; Drosophila melanogaster Akt
  protein kinase: any of MAP4K3, AKT1, MAPK7, MAP2K5, ACVR1, MAP2K2, MKNK1, PDPK1, AMHR2, PAK1, GRK3, CSNK1E, TGFBR1, ACVR1B, PRKAB1, BMPR1A, PRKCQ, CDK4, MAPK10, MAPK12, PRKAA2, MAPKAPK3, IRAK1, MAPK11, RAF1, PAK5, MAPKAPK2, CDK2, PAK4, PRKAG1, PRKACB, KDR, BRAF, CDK1, TYK2, CSNK1D, PRKG1, CSNK1A1, JAK2, PRKCB, PAK6, MAP3K3, JAK3, PDGFRB, MNAT1, CCNH, FLT4, PRKAB2, GRK4, KIT, IKBKB, BTK, SYK, BMPR2, ZAP70, PRKACG, AKT3, PRKACA, MAP3K10, FGFR3, ACVRL1, PDGFRA, IKBKE, MAP2K1, PRKCH, BMPR1B, CHUK, LTK, GRK6, CSNK1G3, MET, MAP3K14, FGFR4, RIPK3, MAPK1, IKBKG, FLT1, IGF1R, PRKAR2B, PRKAR1B, PRKG2, MAP3K1, MAP2K7, MAP2K3, MAP3K12, MAP4K2, MTOR, IRAK4, RIPK2, ACVR2B, PRKAA1, PLK1, RPS6KA2, NTRK1, ARAF, WEE1, TEC, ACVR2A, MAP3K11, FYN, ALK, LCK, CAMK2D, CAMK2G, CAMK2B, PRKAR2A, TGFBR2, RIPK1, PRKCA, CDK9, CSNK1G2, CSNK1G1, INSR, MAP3K2, MAP3K8, PRKCZ, RPS6KB2, MAPK14, MAP3K7, PTK2B, PTK2, MOS, PRKCI, CSK, MAPK3, EGFR, SRC, MAP3K9, CDK7, GFRA1, MAP3K5, MAPK13, JAK1, FGFR2, ITK, CAMK2A, IRAK2, MAP3K21, GRK2, RPS6KB1, MAPKAPK5, CDC7, MAP2K4, MAPK9, MAPK8, PRKAR1A, GRK5, MAP3K13, PRKAG2, GRK7, PRKAG3, RYK, GSK3B, GSK3A, PRKCG, RPS6KA6, RPS6KA3, CDK5, CDK6, NGFR, CDK8, CDK3, FGFR1, MAP2K6, PLK3, NLK, PRKCE, PAK2, RPS6KA1, AKT2, PRKCD
References, PMID: 13678960
Followed by: step 8

Reaction 8: Phosphorylation
Inputs: Bad
Outputs: Bad_p
Location: cytosol
Catalyst: Akt_p
Where:
  Bad: any of BAD
  Bad_p: any of BAD
References, PMID: 15134532, 14641020

Reaction 9: Binding
Inputs: VEGF:KDR_p {form 2} [plasma membrane] + PLC gamma [extrinsic component of cytoplasmic side of plasma membrane]
Outputs: (VEGF:KDR_p):PLC gamma [plasma membrane]
Where:
  PLC gamma: any of PLCG1, PLCG2
  (VEGF:KDR_p):PLC gamma = complex of PLC gamma, VEGF:KDR_p {form 2}
References, PMID: 13678960, 14641020
Followed by: step 10

Reaction 10: Hydrolysis
Inputs: PIP2
Outputs: DAG + IP3
Location: extrinsic component of cytoplasmic side of plasma membrane
Catalyst: PLC gamma
Where:
  DAG = diglyceride
  IP3 = 1D-myo-inositol 1,4,5-trisphosphate
References, PMID: 13678960, 14641020
Followed by: step 11

Reaction 11: Activation
Inputs: DAG + PKC
Outputs: DAG:PKC
Location: extrinsic component of cytoplasmic side of plasma membrane
Where:
  PKC: any of PRKCG, PRKCB, PRKCH, PRKCA, PRKCI, PRKCE, PRKCD, PRKCQ, PRKCZ
  DAG:PKC = complex of PKC, DAG
References, PMID: 13678960, 17384583, 14641020, 15282562
Followed by: step 12

Reaction 12: Activation
Inputs: Raf-1
Outputs: Raf-1_act
Location: cytosol
Catalyst: PKC [extrinsic component of cytoplasmic side of plasma membrane]
Where:
  Raf-1: any of RAF1
  Raf-1_act: any of RAF1
References, PMID: 11237210, 12843393, 13678960, 14641020

Reaction 13: Phosphorylation
Inputs: p38
Outputs: p38_p
Location: extrinsic component of cytoplasmic side of plasma membrane
Catalyst: KDR_p {phosphorylated at 1214, phosphorylated at 1175, phosphorylated at 1059, phosphorylated at 1054, phosphorylated at 996, phosphorylated at 951} [integral component of plasma membrane]
Where:
  p38: any of MAPK14, MAPK13, MAPK12, MAPK11
  p38_p: any of MAPK14, MAPK13, MAPK12, MAPK11
References, PMID: 9393975, 10744763, 13678960
Followed by: step 14

Reaction 14: Phosphorylation
Inputs: MAPKAPK2/3
Outputs: MAPKAPK2/3_p
Location: cytosol
Catalyst: p38_p [extrinsic component of cytoplasmic side of plasma membrane]
Where:
  MAPKAPK2/3: any of MAPKAPK2, MAPKAPK3
  MAPKAPK2/3_p: any of MAPKAPK2, MAPKAPK3
References, PMID: 9393975, 11369257, 13678960
Followed by: step 15

Reaction 15: Phosphorylation
Inputs: HSP27 (IMR_0001692)
Outputs: HSP27_p (IMR_0001692)
Location: cytosol
Catalyst: MAPKAPK2/3_p
References, PMID: 13678960

Reaction 16: Binding
Inputs: VEGF:KDR_p {form 1} [plasma membrane] + VRAP [extrinsic component of cytoplasmic side of plasma membrane]
Outputs: (VEGF:KDR_p):VRAP [plasma membrane]
Where:
  VRAP: any of SH2D2A
  (VEGF:KDR_p):VRAP = complex of VRAP, VEGF:KDR_p {form 2}
References, PMID: 13678960, 14641020

Genes (sub-pathways included) (187): ACVR1, ACVR1B, ACVR2A, ACVR2B, ACVRL1, AKT1, AKT2, AKT3, ALK, AMHR2, ARAF, BAD, BMPR1A, BMPR1B, BMPR2, BRAF, BTK, CAMK2A, CAMK2B, CAMK2D, CAMK2G, CCNH, CDC7, CDK1, CDK2, CDK3, CDK4, CDK5, CDK6, CDK7, CDK8, CDK9, CHUK, CSK, CSNK1A1, CSNK1D, CSNK1E, CSNK1G1, CSNK1G2, CSNK1G3, EGFR, ELK1, FGFR1, FGFR2, FGFR3, FGFR4, FLT1, FLT4, FYN, GFRA1, GRK2, GRK3, GRK4, GRK5, GRK6, GRK7, GSK3A, GSK3B, IGF1R, IKBKB, IKBKE, IKBKG, IMR_0001692, INSR, IRAK1, IRAK2, IRAK4, ITK, ITPR1, ITPR3, JAK1, JAK2, JAK3, KDR, KIT, LCK, LTK, MAP2K1, MAP2K2, MAP2K3, MAP2K4, MAP2K5, MAP2K6, MAP2K7, MAP3K1, MAP3K10, MAP3K11, MAP3K12, MAP3K13, MAP3K14, MAP3K2, MAP3K21, MAP3K3, MAP3K5, MAP3K7, MAP3K8, MAP3K9, MAP4K2, MAP4K3, MAPK1, MAPK10, MAPK11, MAPK12, MAPK13, MAPK14, MAPK3, MAPK7, MAPK8, MAPK9, MAPKAPK2, MAPKAPK3, MAPKAPK5, MET, MKNK1, MNAT1, MOS, MTOR, NGFR, NLK, NTRK1, PAK1, PAK2, PAK4, PAK5, PAK6, PDGFRA, PDGFRB, PDPK1, PIK3CA, PIK3CB, PIK3CD, PIK3R1, PLCG1, PLCG2, PLK1, PLK3, PRKAA1, PRKAA2, PRKAB1, PRKAB2, PRKACA, PRKACB, PRKACG, PRKAG1, PRKAG2, PRKAG3, PRKAR1A, PRKAR1B, PRKAR2A, PRKAR2B, PRKCA, PRKCB, PRKCD, PRKCE, PRKCG, PRKCH, PRKCI, PRKCQ, PRKCZ, PRKG1, PRKG2, PTK2, PTK2B, RAF1, RIPK1, RIPK2, RIPK3, RPS6KA1, RPS6KA2, RPS6KA3, RPS6KA6, RPS6KB1, RPS6KB2, RYK, SH2D2A, SRC, SYK, TEC, TGFBR1, TGFBR2, TYK2, VEGFA, VEGFB, VEGFC, VEGFD, WEE1, ZAP70
Drosophila melanogaster genes: Akt, Dsor1, rl
Caenorhabditis elegans genes: akt-1, mek-2, mpk-1

Name of the pathway: VEGF signaling pathway ( VEGF signaling pathway )
INOH (Pathway Commons 12) IEV_0002632; GO: vascular endothelial growth factor receptor signaling pathway (GO:0048010)

Sub-pathways:
- Cytosolic calcium ion concentration elevation (through IP3 receptor) ( VEGF signaling pathway )
- ERK cascade ( VEGF signaling pathway )

References, PMID: 9393975, 13678960, 14641020